Protein: KCNA2 (potassium voltage-gated channel subfamily A member 2)
Species: Oryctolagus cuniculus
Database: PhosphoSitePlus regulatory sites
Protein type: Channel, potassium; Membrane protein, integral; Membrane protein, multi-pass
UniProt: NP_001076191

Modified sites with a known effect (1):
- S449 phosphorylation: PDLKKSRsASTISKS | function: activity, induced | PMID 19389710
